Regulator: TOM40 complex
Type: complex
Organism: Homo sapiens
Identifier: SIGNOR-C421
Members: TOMM70, TOMM40, TOMM20, TOMM5, TOMM6, TOMM22, TOMM7

Targets:
- TOM40 complex (complex) up-regulates Insertion into mitochondrial membrane (phenotype) (indirect). PMID 18423394
- TOM40 complex (complex) down-regulates the activity of ATF5 by relocalization. PMID 31387448